UMP biosynthesis via salvage pathway in Escherichia coli O9:H4 (strain HS)

Class: Pyrimidine metabolism

Sub-pathway: UMP from uracil
Step 1 of 1: Uracil phosphoribosyltransferase, gene upp (EcHS_A2633), UniProt A8A2Z0, EC 2.4.2.9
  UMP + diphosphate = 5-phospho-alpha-D-ribose 1-diphosphate + uracil [RHEA:13017]
  Cofactors: Mg(2+)
  Regulation: Allosterically activated by GTP.
  Function: Catalyzes the conversion of uracil and 5-phospho-alpha-D-ribose 1-diphosphate (PRPP) to UMP and diphosphate.
  Evidence for the pathway: by sequence model
